ANXA1 (Homo sapiens): relations recorded in Comparative Toxicogenomics Database
Gene-to-gene relations here were derived automatically, often by joining two papers through a shared chemical. They need not mean that one gene acts on the other.

ANXA1 catalyses a step that precedes the step catalysed by ABCC4 [PMID 21777521, 22155354, 27659809]; APP [PMID 21777521, 28721267]; CGA [PMID 21251947, 21777521, 25016925]; CYP4A11 [PMID 21777521, 23747687]; EGFR [PMID 16213893, 21777521]; F2 [PMID 21777521, 26385185]; IL1B [PMID 11882577, 12681956, 15180920, 17605605, 21777521, 21878375 and 2 more]; IL4 [PMID 19767084, 21777521, 23688403]; PLA2G4A [PMID 20850495, 21777521]; PTGS2 [PMID 18187276, 20850495, 21777521, 21913898]; TNF [PMID 16784723, 17192516, 18549505, 21334316, 21777521, 32613688].
ANXA1 changes the state of ATF1 [PMID 12164941, 21777521]; ATF3 [PMID 21777521, 30409902]; BAX [PMID 21777521]; CASP3 [PMID 21777521, 25094029]; CASP9 [PMID 21777521, 25094029]; CCL2 [PMID 21777521, 21913898]; CCL3 [PMID 21777521, 21913898]; CCL4 [PMID 21777521, 21913898]; CREB1 [PMID 12164941, 21777521]; CXCL10 [PMID 21777521, 21913898]; CXCL8 [PMID 17709599, 18832182, 21533553, 21777521, 23526216]; CYP19A1 [PMID 19001523, 20351196, 21777521, 30409902]; DDIT3 [PMID 17709599, 21777521]; EP300 [PMID 21777521, 30409902]; ESRRA [PMID 20351196, 21777521]; HIF1A [PMID 21777521, 30409902]; HPGD [PMID 21777521, 25526675]; IL12A [PMID 11369638, 21777521]; IL12B [PMID 11369638, 21777521]; IL13 [PMID 15788148, 21777521]; IL1B [PMID 21777521]; IL4 [PMID 15788148, 21777521]; IL5 [PMID 15788148, 21777521]; IL6 [PMID 15379866, 20388727, 21533553, 21777521, 21803157]; MMP9 [PMID 19880272, 21777521].
ANXA1 changes the state of NR2F2 [PMID 19001523, 21777521]; NR5A1 [PMID 19001523, 21777521]; PARP1 [PMID 19289254, 21777521]; PTGDR [PMID 9579725, 21777521, 27636113]; PTGER1 [PMID 20335389, 21777521]; PTGER2 [PMID 21777521, 27636113, 30102254]; PTGER3 [PMID 17242161, 21777521, 30102254]; PTGS2 [PMID 12164941, 21777521]; PTK2 [PMID 12837940, 16396944, 21777521]; SIRT1 [PMID 21777521, 30409902]; STAR [PMID 19001523, 21777521]; TNF [PMID 15379866, 20388727, 21777521, 21803157, 21913898, 25866079]; TP53 [PMID 18446786, 21777521]; VEGFA [PMID 18832182, 21777521]; WT1 [PMID 19001523, 21777521].
ANXA1 controls expression of CCL2 [PMID 21777521]; CXCL2 [PMID 21777521]; IL1B [PMID 21777521]; IL6 [PMID 21777521]; TNF [PMID 21777521].
ANXA1 controls production of prostaglandin E2 [PMID 21777521].
ANXA1 has its expression controlled by AHR; BMP4 [PMID 34480604]; EGF [PMID 34480604]; ESR2 [PMID 20884965]; FGF1 [PMID 34480604]; FGF2 [PMID 34480604, 37664457]; FGF9 [PMID 34480604]; HGF [PMID 34480604]; INHBA [PMID 34480604]; NOG [PMID 27188386]; WNT3A [PMID 34480604].
ANXA1 has its state changed by ATOX1 [PMID 14534351, 32278528]; ATP7A [PMID 11350187, 14534351, 14985339, 15467011, 15923132, 21336677 and 5 more]; ATP7B [PMID 14534351, 16549536, 24368744, 24522273, 32278528]; CLDN3 [PMID 14534351, 23053666]; CLDN4 [PMID 14534351, 23053666]; FLOT1 [PMID 22669515, 25895662]; FLOT2 [PMID 22669515, 25895662]; MTHFR [PMID 14534351, 24583748]; SCO1 [PMID 14534351, 21563821]; SCO2 [PMID 14534351, 21563821, 23345593]; SELENBP1 [PMID 14534351, 23720494]; SLC31A1 [PMID 14534351, 25594011, 32278528]; SLC31A2 [PMID 14534351, 24522273]; SMIM1 [PMID 14534351, 23720494].
ANXA1 is affected by (-)-demecolcine [PMID 23649840]; 1,4-phenylenediamine [PMID 16314067]; 1-chloro-2,4-dinitrobenzene [PMID 16314067]; 17beta-estradiol [PMID 19484750, 23373633, 31614463]; 2,2',4,4'-Tetrabromodiphenyl ether [PMID 31173147]; 2,3,7,8-tetrachlorodibenzodioxine [PMID 21570461, 22298810, 34747641, 37788135]; 2,3-dimethoxynaphthalene-1,4-dione [PMID 37788135]; 4,4'-sulfonyldiphenol [PMID 33476716, 34186270]; 5-aza-2'-deoxycytidine [PMID 23300844]; 5-fluorouracil [PMID 15352031]; 9-cis-retinoic acid [PMID 28886987]; Arsenic [PMID 19818359]; Arsenic Trioxide [PMID 18081892, 22521957, 25258189, 25983101]; Bardoxolone methyl [PMID 34480604]; Bisphenol B [PMID 34186270]; CHIR 99021 [PMID 34480604]; Cinobufagin [PMID 35447139]; Copper; Cuprizon [PMID 34122009]; Delta(9)-tetrahydrocannabinol [PMID 32103029]; Glyphosate [PMID 37047296]; L-ascorbic acid [PMID 17639512, 34480604]; L-ascorbic acid 2-phosphate [PMID 34480604]; Lactic Acid [PMID 30851411]; Rosiglitazone [PMID 19556978].
ANXA1 is affected by Silver [PMID 28959546]; T-2 toxin [PMID 34581912]; Vincristine [PMID 23649840]; XAV939 [PMID 34480604]; Zinc deficiency [PMID 16979875]; acrolein [PMID 32699268]; aflatoxin B1 [PMID 20106945, 22100608, 25378103, 27153756]; all-trans-4-oxoretinoic acid [PMID 15982314]; all-trans-retinoic acid [PMID 15982314, 16140955, 21934132, 23830798, 24977338, 28886987 and 1 more]; alpha phellandrene [PMID 25075043]; alpha-pinene [PMID 32699268]; aristolochic acid A [PMID 33212167]; arotinoid acid [PMID 34480604]; benzatropine [PMID 34122009]; benzo[a]pyrene [PMID 19770486, 22228805, 27901495, 30453624, 32234424]; benzo[a]pyrene diol epoxide I [PMID 19150397, 20018196]; bilirubin IXalpha [PMID 20196124]; bis(2-ethylhexyl) phthalate [PMID 31163220]; bisphenol A [PMID 34186270, 37567409]; bisphenol F [PMID 33476716, 34186270]; cadmium atom [PMID 16439709, 21120746, 31738976, 33040242]; cadmium dichloride [PMID 24419708, 24527689]; cadmium sulfate [PMID 12064557, 14676411]; carbamazepine [PMID 25979313]; chloropicrin [PMID 26352163].
ANXA1 is affected by cisplatin [PMID 21151649, 21924258, 23300844, 27594783]; clozapine [PMID 34122009]; copper(II) sulfate [PMID 19549813]; cortisol [PMID 25763180, 34480604]; cyclosporin A [PMID 20106945, 27989131]; dexamethasone [PMID 10807665]; diallyl trisulfide [PMID 16344271]; diethyl maleate [PMID 34480604]; dimethylarsinous acid [PMID 23487506]; dioxygen [PMID 27103661]; disodium selenite [PMID 18175754]; diuron [PMID 21551480, 25152437, 35967413]; dorsomorphin [PMID 27188386]; doxorubicin [PMID 29385562, 29803840, 30031762]; entinostat [PMID 26272509]; ethyl methanesulfonate [PMID 23649840]; eurycomanone [PMID 21903368]; fluticasone [PMID 15753895]; formaldehyde [PMID 23649840, 27664576]; genistein [PMID 20884965, 22649256]; glycidyl methacrylate [PMID 36641056]; graphite [PMID 22157353]; hydroquinone [PMID 31256213]; ibuprofen [PMID 17070997]; iron dichloride [PMID 35984750].
ANXA1 is affected by ivermectin [PMID 32959892]; kojic acid [PMID 16595896]; lariciresinol [PMID 27417256]; lasalocid [PMID 37788135]; lead(II) chloride [PMID 24419708]; mercury dibromide [PMID 26272509, 27188386]; methyl methanesulfonate [PMID 23649840]; methylmercury chloride [PMID 23179753, 26272509, 28001369]; methylparaben [PMID 31745603]; mifepristone [PMID 10807665, 17584828, 25763180]; nickel sulfate [PMID 16314067]; ouabain [PMID 17268060]; ozone [PMID 32699268, 35430440]; p-chloromercuribenzoic acid [PMID 26272509, 27188386]; panobinostat [PMID 26272509]; paracetamol [PMID 18544908, 29067470]; phenobarbital [PMID 19159669]; phenylmercury acetate [PMID 26272509, 27188386]; polycyclic arene [PMID 30753342]; quercetin [PMID 15221776, 17639512]; quinoline [PMID 18645022]; ribonucleotide; rofecoxib [PMID 17070997]; silicon dioxide [PMID 25895662]; sodium arsenite [PMID 15899475].
ANXA1 is affected by sulforaphane [PMID 26833863]; sunitinib [PMID 31533062]; tanespimycin [PMID 31370342]; thiophenes [PMID 16140955]; torcetrapib [PMID 23228038]; triadimefon [PMID 26705709]; trichostatin A [PMID 24935251, 26272509, 27188386]; tunicamycin [PMID 29453283]; valproic acid [PMID 23179753, 24383497, 25979313, 26072468, 27188386, 28001369 and 1 more]; volatile organic compound [PMID 32699268].
ANXA1 is in a complex with EGFR.